MNXR151218: medium-chain-fatty-acid--[acyl-carrier-protein] ligase

Reaction: diphosphate + dodecanoyl-pantetheine-4-phosphoryl-serine residue + AMP = ATP + dodecanoate + a soluble [acyl-carrier protein]
Mass and charge balanced.
EC numbers: 6.2.1.47 (medium-chain-fatty-acid--[acyl-carrier-protein] ligase)

The same reaction in each source database:
- MetaCyc RXN-13264: laurate + a soluble [acyl-carrier protein] + ATP => a dodecanoyl-[acp] + AMP + diphosphate
